MNXR157263: Fatty acid CoA ligase Phenyl heptanoate transport via vectoral Co A coupling

Reaction: PMF [side 1] + 7 Phenylheptanoic acid [side 1] + ATP [side 2] + CoA [side 2] = PMF [side 2] + Phenyl Heptanoyl CoA Phe C70CoA [side 2] + diphosphate [side 2] + AMP [side 2]
Not balanced or not checked. Transport between compartments.
Compounds:
- PMF (MNXM01; mnx:PMF), H, charge 1, SMILES [H+]
- 7 Phenylheptanoic acid (MNXM1093967; biggM:phehpa)
- ATP (MNXM3; chebi:30616), C10H12N5O13P3, charge -4, SMILES NC1=NC=NC2=C1N=CN2[C@@H]1O[C@H](COP(=O)([O-])OP(=O)([O-])OP(=O)([O-])[O-])[C@@H](O)[C@H]1O
- CoA (MNXM727276; chebi:57287), C21H32N7O16P3S, charge -4, SMILES CC(C)(COP(=O)([O-])OP(=O)([O-])OC[C@H]1O[C@@H](N2C=NC3=C2N=CN=C3N)[C@H](O)[C@@H]1OP(=O)([O-])[O-])[C@@H](O)C(=O)NCCC(=O)NCCS
- Phenyl Heptanoyl CoA Phe C70CoA (MNXM1093997; biggM:phpcoa)
- diphosphate (MNXM11; chebi:33019), HO7P2, charge -3, SMILES [H]OP(=O)([O-])OP(=O)([O-])[O-]
- AMP (MNXM728294; chebi:456215), C10H12N5O7P, charge -2, SMILES NC1=NC=NC2=C1N=CN2[C@@H]1O[C@H](COP(=O)([O-])[O-])[C@@H](O)[C@H]1O

The same reaction in each source database:
- BiGG FACOALP70t2pp (Fatty acid CoA ligase Phenyl heptanoate transport via vectoral Co A coupling): AMP C10H12N5O7P [cytosol] + H+ [cytosol] + Diphosphate [cytosol] + Phenyl Heptanoyl CoA Phe C70CoA [cytosol] = ATP C10H12N5O13P3 [cytosol] + Coenzyme A [cytosol] + H+ [periplasm] + 7 Phenylheptanoic acid [periplasm]
